One lipid class (a kind of Globoside), from SwissLipids.
SMILES: [C@H]([C@@H](*)O)(NC(=O)*)CO[C@@H]1O[C@@H]([C@@H](O[C@@H]2O[C@@H]([C@H](O[C@@H]3[C@@H]([C@@H](O[C@H]4[C@@H]([C@H]([C@H]([C@H](O4)CO[C@]5(O[C@@]([C@@H]([C@H](C5)O)NC(C)=O)([H])[C@@H]([C@@H](CO)O)O)C([O-])=O)O)O[C@H]6[C@@H]([C@@H](O[C@]7(O[C@@]([C@@H]([C@H](C7)O)NC(C)=O)([H])[C@@H]([C@@H](CO)O)O)C([O-])=O)[C@H]([C@@H](CO)O6)O)O)NC(C)=O)[C@H]([C@@H](CO)O3)O)O)[C@@H]([C@H]2O)O)CO)[C@@H]([C@H]1O)O)CO

The entry described above is Globoside DSGG.